Organism: Cryptococcus deneoformans (strain JEC21 / ATCC MYA-565) (Cryptococcus neoformans var. neoformans serotype D)

Sub-pathway: chorismate from D-erythrose 4-phosphate and phosphoenolpyruvate
Step 2 of 7: Pentafunctional AROM polypeptide, gene CNB01990, UniProt P0CM22, EC 4.2.3.4, 2.5.1.19, 2.7.1.71, 4.2.1.10, 1.1.1.25
  7-phospho-2-dehydro-3-deoxy-D-arabino-heptonate = 3-dehydroquinate + phosphate [RHEA:21968]
  3-dehydroquinate = 3-dehydroshikimate + H2O [RHEA:21096]
  shikimate + NADP(+) = 3-dehydroshikimate + NADPH + H(+) [RHEA:17737]
  shikimate + ATP = 3-phosphoshikimate + ADP + H(+) [RHEA:13121]
  3-phosphoshikimate + phosphoenolpyruvate = 5-O-(1-carboxyvinyl)-3-phosphoshikimate + phosphate [RHEA:21256]
  Cofactors: Zn(2+)
  Location: Cytoplasm
  Evidence for the pathway: by sequence model
Step 3 of 7: Pentafunctional AROM polypeptide, gene CNB01990, UniProt P0CM22, EC 4.2.3.4, 2.5.1.19, 2.7.1.71, 4.2.1.10, 1.1.1.25
  7-phospho-2-dehydro-3-deoxy-D-arabino-heptonate = 3-dehydroquinate + phosphate [RHEA:21968]
  3-dehydroquinate = 3-dehydroshikimate + H2O [RHEA:21096]
  shikimate + NADP(+) = 3-dehydroshikimate + NADPH + H(+) [RHEA:17737]
  shikimate + ATP = 3-phosphoshikimate + ADP + H(+) [RHEA:13121]
  3-phosphoshikimate + phosphoenolpyruvate = 5-O-(1-carboxyvinyl)-3-phosphoshikimate + phosphate [RHEA:21256]
  Cofactors: Zn(2+)
  Location: Cytoplasm
  Evidence for the pathway: by sequence model
Step 4 of 7: Pentafunctional AROM polypeptide, gene CNB01990, UniProt P0CM22, EC 4.2.3.4, 2.5.1.19, 2.7.1.71, 4.2.1.10, 1.1.1.25
  7-phospho-2-dehydro-3-deoxy-D-arabino-heptonate = 3-dehydroquinate + phosphate [RHEA:21968]
  3-dehydroquinate = 3-dehydroshikimate + H2O [RHEA:21096]
  shikimate + NADP(+) = 3-dehydroshikimate + NADPH + H(+) [RHEA:17737]
  shikimate + ATP = 3-phosphoshikimate + ADP + H(+) [RHEA:13121]
  3-phosphoshikimate + phosphoenolpyruvate = 5-O-(1-carboxyvinyl)-3-phosphoshikimate + phosphate [RHEA:21256]
  Cofactors: Zn(2+)
  Location: Cytoplasm
  Function: The AROM polypeptide catalyzes 5 consecutive enzymatic reactions in prechorismate polyaromatic amino acid biosynthesis.
  Evidence for the pathway: by sequence model
Step 5 of 7: Pentafunctional AROM polypeptide, gene CNB01990, UniProt P0CM22, EC 4.2.3.4, 2.5.1.19, 2.7.1.71, 4.2.1.10, 1.1.1.25
  7-phospho-2-dehydro-3-deoxy-D-arabino-heptonate = 3-dehydroquinate + phosphate [RHEA:21968]
  3-dehydroquinate = 3-dehydroshikimate + H2O [RHEA:21096]
  shikimate + NADP(+) = 3-dehydroshikimate + NADPH + H(+) [RHEA:17737]
  shikimate + ATP = 3-phosphoshikimate + ADP + H(+) [RHEA:13121]
  3-phosphoshikimate + phosphoenolpyruvate = 5-O-(1-carboxyvinyl)-3-phosphoshikimate + phosphate [RHEA:21256]
  Cofactors: Zn(2+)
  Location: Cytoplasm
  Evidence for the pathway: by sequence model
Step 6 of 7: Pentafunctional AROM polypeptide, gene CNB01990, UniProt P0CM22, EC 4.2.3.4, 2.5.1.19, 2.7.1.71, 4.2.1.10, 1.1.1.25
  7-phospho-2-dehydro-3-deoxy-D-arabino-heptonate = 3-dehydroquinate + phosphate [RHEA:21968]
  3-dehydroquinate = 3-dehydroshikimate + H2O [RHEA:21096]
  shikimate + NADP(+) = 3-dehydroshikimate + NADPH + H(+) [RHEA:17737]
  shikimate + ATP = 3-phosphoshikimate + ADP + H(+) [RHEA:13121]
  3-phosphoshikimate + phosphoenolpyruvate = 5-O-(1-carboxyvinyl)-3-phosphoshikimate + phosphate [RHEA:21256]
  Cofactors: Zn(2+)
  Location: Cytoplasm
  Evidence for the pathway: by sequence model

Pathway: chorismate biosynthesis (metabolic intermediate biosynthesis) in Cryptococcus deneoformans (strain JEC21 / ATCC MYA-565) (Cryptococcus neoformans var. neoformans serotype D).
